Pathway figure: Gene expression and epigenetic responses of the marine Cladoceran, Evadne nordmanni, and the copepod, Acartia clausi, to elevated CO2
Paper: Gene expression and epigenetic responses of the marine Cladoceran, Evadne nordmanni, and the copepod, Acartia clausi, to elevated CO2 . Neelakanteswar Aluru, et al. Ecol Evol. 2021 Dec;11(23):16776-16785. PMC8668794, F3
Possible Homo sapiens genes, matched automatically to the figure's text: BHMT, GNMT, MTHFR

Caption: Schematic representation of one‐carbon metabolism pathway. Five genes encoding important enzymes in this pathway are differentially expressed in response to OA exposure. The genes highlighted in red and blue are up‐ and downregulated, respectively. Both of these genes are differentially expressed in A. clausi and E. nordmanni. BHMT, betaine‐homocysteine S‐methyltransferase; GNMT, glycine N‐methyltransferase; SAHH, S‐adenosylhomocysteine hydrolase; SHMT, serine hydroxymethyltransferase; MTHFR, methylenetetrahydrofolate reductase
